UDP-N-acetylmuramoyl-pentapeptide biosynthesis II (lysine-containing)

11 reactions in ModelSEED biochemistry, ordered through shared intermediates.

1. Phosphoenolpyruvate:UDP-N-acetyl-D-glucosamine 1-carboxyvinyl-transferase (rxn00461): UDP-N-acetylglucosamine + Phosphoenolpyruvate <=> Phosphate + UDP-N-acetylglucosamine enolpyruvate. EC 2.5.1.7
2. UDP-N-acetylmuramate:NADP+ oxidoreductase (rxn02285): NADPH + H+ + UDP-N-acetylglucosamine enolpyruvate => NADP + UDP-MurNAc. EC 1.1.1.158, 1.3.1.98; dG'0 -15.4 +/- 0.4 kcal/mol (eQuilibrator)
3. UDP-N-acetylmuramate:L-alanine ligase (ADP-forming) (rxn02286): ATP + L-Alanine + UDP-MurNAc <=> ADP + Phosphate + H+ + UDP-N-acetylmuramoyl-L-alanine. EC 6.3.2.8; dG'0 -4.2 +/- 0.6 kcal/mol (eQuilibrator)
4. UDP-N-acetylmuramoyl-L-alanine:D-glutamate ligase(ADP-forming) (rxn02008): ATP + D-Glutamate + UDP-N-acetylmuramoyl-L-alanine <=> ADP + Phosphate + H+ + UDP-N-acetylmuramoyl-L-alanyl-D-glutamate. EC 6.3.2.9
5. UDP-N-acetylmuramoyl-L-alanyl-D-glutamate:L-lysine gamma-ligase (ADP-forming) (rxn02009): ATP + L-Lysine + UDP-N-acetylmuramoyl-L-alanyl-D-glutamate <=> ADP + Phosphate + H+ + UDP-N-acetylmuramoyl-L-alanyl-D-glutamyl-L-lysine. EC 6.3.2.7; dG'0 -4.3 +/- 0.6 kcal/mol (eQuilibrator)
6. UDP-N-acetylmuramoyl-L-alanyl-D-glutamyl-L-lysine:alanyl-D-alanine ligase (ADP-forming) (rxn03140): ATP + Ala-Ala + UDP-N-acetylmuramoyl-L-alanyl-D-glutamyl-L-lysine <=> ADP + Phosphate + H+ + UDP-N-acetylmuramoyl-L-alanyl-D-glutamyl-L-lysyl-D-alanyl-D-alanine. EC 6.3.2.10
7. D-alanine:D-alanine ligase (ADP-forming) (rxn00851): ATP + 2 D-Alanine <=> ADP + Phosphate + H+ + Ala-Ala. EC 6.3.2.4
8. UDP-N-acetylmuramoyl-L-alanyl-D-glutamyl-L-lysine:alanyl-D-alanine (rxn03141): ATP + Ala-Ala + UDP-N-acetylmuramoyl-L-alanyl-gamma-D-glutamyl-L-lysine <=> ADP + Phosphate + H+ + UDPMurAc(oyl-L-Ala-D-gamma-Glu-L-Lys-D-Ala-D-Ala). EC 6.3.2.10; dG'0 -5.0 +/- 0.5 kcal/mol (eQuilibrator)
9. unnamed reaction (rxn42156): (nothing) => L-Glutamate. EC 5.1.1.3; dG'0 -164.1 +/- 0.8 kcal/mol (Group contribution)
10. glutamate racemase (rxn00193): L-Glutamate <=> D-Glutamate. EC 5.1.1.3; dG'0 -0.0 +/- 0.0 kcal/mol (openTECR)
11. UDP-N-acetylmuramoyl-L-alanyl-D-glutamate:L-lysine ligase (rxn02010): ATP + L-Lysine + UDP-N-acetylmuramoyl-L-alanyl-D-glutamate <=> ADP + Phosphate + H+ + UDP-N-acetylmuramoyl-L-alanyl-gamma-D-glutamyl-L-lysine. EC 6.3.2.7; dG'0 -4.3 +/- 0.6 kcal/mol (eQuilibrator)

Classes: UDP-N-Acetylmuramoyl-Pentapeptide Biosynthesis; Antibiotic Resistance; Peptidoglycan Biosynthesis; Detoxification; Cell Wall Biosynthesis; Cell Structure Biosynthesis

Contained in: peptidoglycan biosynthesis IV (Enterococcus faecium); peptidoglycan biosynthesis V (β-lactam resistance); peptidoglycan biosynthesis II (staphylococci)